Gibberellin A5 <=> Gibberellin A3
KEGG reaction R06347

[Equation]
Gibberellin A5 <=> Gibberellin A3

[Compounds]
* Gibberellin A3 (C01699, C19H22O6)
* Gibberellin A5 (C11871, C19H22O5)

[Substrate-product pairs]
* Gibberellin A3 / Gibberellin A5 (RC01591)

[Pathways]
* Diterpenoid biosynthesis (map00904)

[Enzymes]
* (EC 1.14.11.-)

[Comment]
* GA 3-oxidase(2-oxoglutarate dependent dioxygenase),GA3ox
* unclear reaction
